Organism: Homo sapiens
Source: HPA subcellular, location

Members (144):
- ABCB4, ACTN1, ACTN2, ACTN3, ACTN4, ACTR10, AFAP1, ALKBH6, ARAP2, ARL14EP, ARMC5, ASAH2, ASAH2B, ASB16, ASCC2, ATP2C2, ATP6V0A2, BCAR1, BTBD7, C11orf96, C4orf36, CAPN12, CHRNA5, CORO2B, CPAMD8, CUTA, DLGAP4, DND1, DOCK1, DOK5, DOK6, DVL1, EIF2B2, ENAH, EXD3, FABP3, FBLIM1, FBXO28, FCHSD2, FERMT2, FHL2, GAS7, GFRAL, GIT1, GPBP1L1, GRIA4, GUCA1C, HENMT1, HSH2D, IGSF5
- IL1RL1, ILK, INPP5E, ITGAV, ITGB1, JAK2, KLF11, LASP1, LDB3, LIMA1, LIMD1, LIMS1, LIMS2, LIMS3, LIMS4, LMLN, LPP, LPXN, LRCH4, MISP, MLF1, MTSS2, MYH1, MYH2, MYH4, MYH6, MYH7, MYH8, MYO5A, NMB, NOB1, PAK2, PALMD, PARVA, PCDH15, PCDHGA2, PCDHGB1, PDLIM2, PDLIM5, PDLIM7, PEAK1, PLAAT1, PLEC, PPFIA1, PRAG1, PTK2, PWWP2A, PXN, RAET1E, RALA
- RAPGEF4, RASAL2, REXO2, RFLNA, RTN4R, SCN9A, SDC1, SENP1, SHROOM4, SIKE1, SLC16A8, SLC4A7, SMIM11, SNX32, SORBS1, TADA1, TATDN3, TES, TGFB1I1, TLE2, TLN1, TLN2, TM4SF20, TMEM139, TMEM169, TMEM35A, TMEM52B, TMEM53, TNFRSF25, TNFSF13B, TNNT2, TNS1, TNS3, TRIM62, TRIM71, TRIP6, USP40, VASP, VCL, VIPR2, VTCN1, ZBTB8A, ZNF185, ZYX

Category: Focal adhesion sites